Network: BCR-PLCG-Calcineurin signaling pathway
KEGG network element N00487, Homo sapiens
Type: Reference

[Definition]
IGH -> (LYN,SYK) -> (BTK,BLNK) -> PLCG2 -> IP3 -> Ca2+ -> CALM == CN -> NFAT

[Steps]
Step 1: IGH activates (LYN,SYK).
Step 2: (LYN,SYK) activates (BTK,BLNK).
Step 3: (BTK,BLNK) activates PLCG2.
Step 4: PLCG2 leads to IP3 (D-myo-Inositol 1, 4, 5-trisphosphate).
Step 5: IP3 leads to Ca2+ (Calcium cation).
Step 6: Ca2+ activates CALM (CALM1, CALM2, CALM3).
Step 7: CALM forms a complex with CN (PPP3CA, PPP3CB, PPP3CC, PPP3R1, PPP3R2).
Step 8: CN activates NFAT (NFATC1, NFATC2, NFATC3, NFATC4).

[Metabolites]
D-myo-Inositol 1,4,5-trisphosphate (C01245)
Calcium cation (C00076)

[Genes]
IGH; immunoglobulin heavy variable 4-38-2-like (GeneID 102723407)
LYN; LYN proto-oncogene, Src family tyrosine kinase (GeneID 4067)
SYK; spleen associated tyrosine kinase (GeneID 6850)
BTK; Bruton tyrosine kinase (GeneID 695)
BLNK; B cell linker (GeneID 29760)
PLCG2; phospholipase C gamma 2 (GeneID 5336)
CALM1; calmodulin 1 (GeneID 801)
CALM2; calmodulin 2 (GeneID 805)
CALM3; calmodulin 3 (GeneID 808)
PPP3CA; protein phosphatase 3 catalytic subunit alpha (GeneID 5530)
PPP3CB; protein phosphatase 3 catalytic subunit beta (GeneID 5532)
PPP3CC; protein phosphatase 3 catalytic subunit gamma (GeneID 5533)
PPP3R1; protein phosphatase 3 regulatory subunit B, alpha (GeneID 5534)
PPP3R2; protein phosphatase 3 regulatory subunit B, beta (GeneID 5535)
NFATC1; nuclear factor of activated T cells 1 (GeneID 4772)
NFATC2; nuclear factor of activated T cells 2 (GeneID 4773)
NFATC3; nuclear factor of activated T cells 3 (GeneID 4775)
NFATC4; nuclear factor of activated T cells 4 (GeneID 4776)

[Network maps]
TCR/BCR signaling (nt06537)
Calcium signaling (cancer) (nt06220)
Human T-cell leukemia virus 1 (HTLV-1) (nt06160)
Epstein-Barr virus (EBV) (nt06165)

[Pathways]
B cell receptor signaling pathway (hsa04662)

[References]
Moens L et al. Naive and memory B cells exhibit distinct biochemical responses following BCR engagement. Immunol Cell Biol 94:774-86 (2016) doi:10.1038/icb.2016.41
Bojarczuk K et al. B-cell receptor signaling in the pathogenesis of lymphoid malignancies. Blood Cells Mol Dis 55:255-65 (2015) doi:10.1016/j.bcmd.2015.06.016
Puri KD et al. B-cell receptor signaling inhibitors for treatment of autoimmune inflammatory diseases and B-cell malignancies. Int Rev Immunol 32:397-427 (2013) doi:10.3109/08830185.2013.818140
Baba Y and Kurosaki T. Impact of Ca2+ signaling on B cell function. Trends Immunol 32:589-94 (2011) doi:10.1016/j.it.2011.09.004
